# Periaxin complex
Organism: Mus musculus
Source: CORUM 5.0

Subunits:
Ahnak
Ank2
Bfsp1
Bfsp2
Ezr
Nrcam
Plec
Prx
Sptbn2
Vim